Text mining of the figure suggests these Homo sapiens genes: HMGB1, CGAS, CD4

Caption: APS exerts its antitumor effects by enriching Pseudomonas abundance, activating the cGAS‐STING pathway, inducing ICD in melanoma, promoting DCs maturation, and ultimately activating T lymphocytes
Paper: Astragalus Polysaccharides Induce Immunogenic Cell Death in Melanoma: A Mechanism Mediated by cGAS/STING Activation via Intratumoral Microbiota Modulation. Xi Qiao, et al. Cancer Med. 2026 Apr;15(4). PMC13079418, F11
Pathway figure: Astragalus Polysaccharides Induce Immunogenic Cell Death in Melanoma: A Mechanism Mediated by cGAS/STING Activation via Intratumoral Microbiota Modulation
